Drug: Dexmecamylamine (USAN)
KEGG drug D10111

## Properties
Formula: C11H21N
Exact mass: 167.1674
Mol weight: 167.29

## Efficacy
Antidepressant, Nicotinic acetylcholine receptor alpha4/beta2 antagonist

## Targets
CHRNA4/CHRNB2

## Pathways of the targets
Neuroactive ligand-receptor interaction (hsa04080)
Cholinergic synapse (hsa04725)

## Classification
Target-based classification of drugs > Ion channels > Ligand-gated ion channels > Acetylcholine (nicotinic) > CHRNA4/CHRNB2

## Comment
Treatment of major depressive disorder
Chemical structure group: DG01378

## Cross-references
CAS: 107538-05-6
PubChem: 135626829
LigandBox: D10111
